Biosynthetic pathway of asperfuraone (30) mediated by one HR-PKS (AfoG) and one NR-PKS (AfoE) that containing the reductase (R) releasing domain
Unraveling polyketide synthesis in members of the genus Aspergillus. Yi-Ming Chiang, et al. Appl Microbiol Biotechnol. ;86(6):1719-1736. PMC3110678, F8
